Candidate Homo sapiens genes, from OCR of the figure and alias matching: HMGCR, BACE1, KEAP1, CASP3, BAX, SYP, GFAP, IL1B
Candidate Mus musculus genes, from OCR of the figure and alias matching: Hmgcr, Bace1, Keap1, Bax, Bc1, Syp, Gfap, Iba1

Caption: Schematic outline representing the acute effect of Aβ (1-42) on cholesterol dyshomeostasis-induced neurotoxicity and its possible protection through quinovic acid. The proteotoxic Aβ (1-42) increased p53 expression, then later increased 3-hydroxy-3-methylglutaryl-coenzyme A reductase (HMGCR) of cholesterol synthesis (mevalonate pathway). The upsurge in cholesterol increased oxidative stress and disrupted the Keap1/Nrf2/HO-1 pathway in the brain. This, in turn, leads to increased neuroinflammation, synaptic dysfunction, cell death, and neurodegeneration. However, quinovic acid treatment upregulated the Keap1/Nrf2/HO-1 pathway, protecting the brain from Aβ (1-42)-induced neurotoxic effect.
Paper: Quinovic Acid Impedes Cholesterol Dyshomeostasis, Oxidative Stress, and Neurodegeneration in an Amyloid-β-Induced Mouse Model. Kamran Saeed, et al. Oxid Med Cell Longev. 2020;2020:9523758. PMC7700034, F7
Pathway figure: Schematic outline representing the acute effect of AB (1-42) on cholesterol dyshomeostasis-induced neurotoxicity and its possible protection through quinovic acid
